Glycine Agents
Homo sapiens, Comparative Toxicogenomics Database, MeSH D018684

Glycine Agents analog results in increased activity of protein mutant form:
- CFTR (PMID 15722457)

Glycine Agents results in increased activity of protein:
- GLRA1 (PMID 10683198)

Interactions in context:
- 1,1,1-trichloroethane promotes the reaction [Glycine Agents results in increased activity of GLRA1 protein mutant form] (PMID 10825391)
- Butanols promotes the reaction [Glycine Agents binds to and results in decreased activity of GLRA1 protein] (PMID 11049924)
- Chloral Hydrate promotes the reaction [Glycine Agents results in increased activity of GLRA1 protein] (PMID 10683198)
- Chlorobutanol promotes the reaction [Glycine Agents results in increased activity of GLRA1 protein] (PMID 10683198)
- Enflurane promotes the reaction [Glycine Agents results in increased activity of GLRA1 protein] (PMID 10683198, 10825391)
- Ethanol promotes the reaction [Glycine Agents results in increased activity of GLRA1 protein] (PMID 10825391)
- Ether promotes the reaction [Glycine Agents results in increased activity of GLRA1 protein] (PMID 10683198)
- Glycine Agents binds to and affects the activity of GLRA1 protein mutant form (PMID 11049924)
- Glycine Agents binds to and results in decreased activity of GLRA1 protein (PMID 11049924)
- Isoflurane promotes the reaction [Glycine Agents results in increased activity of GLRA1 protein] (PMID 10683198)
- Methoxyflurane promotes the reaction [Glycine Agents results in increased activity of GLRA1 protein] (PMID 10683198)
- n-butyl mercaptan promotes the reaction [Glycine Agents binds to and results in decreased activity of GLRA1 protein] (PMID 11049924)
- propanethiol promotes the reaction [Glycine Agents binds to and results in decreased activity of GLRA1 protein] (PMID 11049924)
- Propanols promotes the reaction [Glycine Agents binds to and results in decreased activity of GLRA1 protein] (PMID 11049924)
- Sevoflurane promotes the reaction [Glycine Agents results in increased activity of GLRA1 protein] (PMID 10683198)
- tert-Butyl Alcohol promotes the reaction [Glycine Agents results in increased activity of GLRA1 protein] (PMID 10683198)
- Toluene affects the reaction [Glycine Agents results in increased activity of GLRA1 protein mutant form] (PMID 10825391)
- Toluene promotes the reaction [Glycine Agents results in increased activity of GLRA1 protein] (PMID 10825391)
- tribromoethanol promotes the reaction [Glycine Agents results in increased activity of GLRA1 protein] (PMID 10683198)
- Trichloroethylene affects the reaction [Glycine Agents results in increased activity of GLRA1 protein mutant form] (PMID 10825391)
- Trichloroethylene promotes the reaction [Glycine Agents results in increased activity of GLRA1 protein] (PMID 10825391)
- Trifluoroethanol promotes the reaction [Glycine Agents results in increased activity of GLRA1 protein] (PMID 10683198)
